MNXR180217: TR_met660_c_m

Reaction: 1-18:2-2-16:0-digalactosyldiacylglycerol [side 1] = 1-18:2-2-16:0-digalactosyldiacylglycerol [side 2]
Mass and charge balanced. Transport between compartments.
Compounds:
- 1-18:2-2-16:0-digalactosyldiacylglycerol (MNXM9562; metacycM:CPD-8161), C49H88O15, charge 0, SMILES CCCCC/C=C\C/C=C\CCCCCCCC(=O)OC[C@H](CO[C@@H]1O[C@H](CO[C@@H]2O[C@H](CO)[C@H](O)[C@H](O)[C@H]2O)[C@H](O)[C@H](O)[C@H]1O)OC(=O)CCCCCCCCCCCCCCC

The same reaction in each source database:
- ModelSEED rxn32784 (TR_met660_c_m): 1-18:2-2-16:0-digalactosyldiacylglycerol [inside] = 1-18:2-2-16:0-digalactosyldiacylglycerol [outside]
- ModelSEED rxn32786 (TR_met660_c_r): 1-18:2-2-16:0-digalactosyldiacylglycerol [inside] = 1-18:2-2-16:0-digalactosyldiacylglycerol [outside]
